Scheme of the interactions of NO synthesis and endothelin-1 with CDH3 in the context of vascular and sympathetic abnormalities in cardiovascular diseases
Serum Level of Cadherin-P (CDH3) Is a Novel Predictor of Cardiovascular Events Related to Atherosclerosis in a 3-Year Follow-Up Study. Nadezhda G. Gumanova, et al. J Clin Med. 2024 Nov;13(21). PMC11546736, F4

Scheme of the interactions of NO synthesis and endothelin-1 with CDH3 in the context of vascular and sympathetic abnormalities in cardiovascular diseases. Tissue hypoxia increases the production of endothelin-1, leading to an increase in the tissue and plasma levels of endothelin-1. The activation of the endothelin receptor B (ETB) leads to the activation of the pathway, resulting in the release of NO that causes vascular smooth muscle relaxation and the activation of the L-arginine/NO pathway. The overexpression of cadherin-P is linked to the oncogenic signaling of NO in human breast tumors. This mechanism involves the activation of the Ras/MEK/ERK signaling pathway by NO, in turn leading to the activation of Ets-1, which is a transcription factor implicated in metastasis and tumor progression and causes cadherin-P upregulation. The cadherin-P signaling pathway in malignant tumors influences the invasion, motility, stemness, and metastastic potential of various tissues. ET-1, endothelin-1; ETB, endothelin-1 receptor type B; PI3K, phosphatidylinositol-3-kinase; Gq, GTP-binding protein Gq; NO, nitric oxide

Automatic matches of the figure's words to Homo sapiens gene names (unchecked): AKT1, AKT2, AKT3, PIK3CA, PIK3CB, PIK3CD, PIK3CG, PIK3R3, PIK3R4, PIK3R5, PIK3R6, PIK3R1, PIK3R2, GNAQ, GNA11, GNA14, GNA15, NOS3, ENO4, ARHGEF12, SULT1E1, NBL1, EDNRB, EDN1, CHD3
